MNXR204604: reaction in the MetaNetX namespace

Reaction: NADH (MNXM10) + digoxin (MNXM1137715) + 2 H(+) (MNXM1) = Dihydrodigoxin (MNXM1560592) + NAD(+) (MNXM8)
Mass and charge balanced.
Compounds:
- NADH (MNXM10; chebi:57945), C21H27N7O14P2, charge -2, SMILES NC(=O)C1=CN([C@@H]2O[C@H](COP(=O)([O-])OP(=O)([O-])OC[C@H]3O[C@@H](N4C=NC5=C4N=CN=C5N)[C@H](O)[C@@H]3O)[C@@H](O)[C@H]2O)C=CC1
- digoxin (MNXM1137715; chebi:145795), C41H63O14, charge -1, SMILES C[C@H]1O[C@@H](O[C@H]2[C@@H](O)C[C@H](O[C@H]3[C@@H](O)C[C@H](O[C@H]4CC[C@@]5(C)[C@H](CC[C@@H]6[C@@H]5C[C@@H](O)[C@]5(C)[C@@H](C7=CC(=O)O[CH-]7)CC[C@]65O)C4)O[C@@H]3C)O[C@@H]2C)C[C@H](O)[C@@H]1O
- H(+) (MNXM1; mnx:PROTON), H, charge 1, SMILES [H+]
- Dihydrodigoxin (MNXM1560592; vmhM:dihydro_digoxin), C41H66O14, charge 0, SMILES C[C@H]1O[C@@H](O[C@H]2[C@@H](O)C[C@H](O[C@H]3[C@@H](O)C[C@H](O[C@H]4CC[C@@]5(C)[C@H](CC[C@@H]6[C@@H]5C[C@@H](O)[C@]5(C)[C@@H]([C@@H]7COC(=O)C7)CC[C@]65O)C4)O[C@@H]3C)O[C@@H]2C)C[C@H](O)[C@@H]1O
- NAD(+) (MNXM8; chebi:57540), C21H26N7O14P2, charge -1, SMILES NC(=O)C1=CC=C[N+]([C@@H]2O[C@H](COP(=O)([O-])OP(=O)([O-])OC[C@H]3O[C@@H](N4C=NC5=C4N=CN=C5N)[C@H](O)[C@@H]3O)[C@@H](O)[C@H]2O)=C1

The same reaction in each source database:
- VMH DIHYDRO_DIGOXINc: 2 h + Nicotinamide adenine dinucleotide - reduced + Digoxin => Nicotinamide adenine dinucleotide + Dihydrodigoxin
